A compound

## Properties
- Formula: C5H10N2O2S
- Exact mass: 162.0463
- Mol weight: 162.2101

## Classification
- Endocrine disrupting compounds > Pesticides and herbicides > Carbamate pesticides
- Pesticides > Pesticides > Insecticides > Carbamate insecticides

This compound is Methomyl.
KEGG compound C11196

## Cross-references
- CAS: 16752-77-5
- PubChem: 13377
- ChEBI: 6835
- NIKKAJI: J3.448G
